MND1: pathway-derived functional interactions
Reactome functional interaction network. Organism: Homo sapiens.

MND1 acts on [activation] ATM, BRCA1, BRCA2, CDK4, DMC1, H2AX, H3-4, H4C1, RAD51, RPA1, RPA2, RPA3.
MND1 is acted on by [expression control] RAD21.
MND1 is functionally linked, without direction, to [same complex] PSMC3IP.